Reaction: H2O + Gly-Ala-Tyr <-> Glycine + Ala-Tyr (SABIO-RK)

Lactococcus lactis subsp. cremoris: Aminopeptidases (EC 3.4.11), pepT (Q76HM7). Source: Characterization and kinetic analysis of enzyme-substrate recognition by three recombinant lactococcal tripeptidases (PMID 15752689).
  H2O + Gly-Ala-Tyr => Ala-Tyr + Glycine; rate law Michaelis-Menten; recombinant; pH 7.5, 37 °C; kcat 1050 s^-1
Lactococcus lactis subsp. hordniae: Aminopeptidases (EC 3.4.11), pepT (Q84BV2). Source: Characterization and kinetic analysis of enzyme-substrate recognition by three recombinant lactococcal tripeptidases (PMID 15752689).
  Gly-Ala-Tyr + H2O => Ala-Tyr + Glycine; rate law Michaelis-Menten; recombinant; pH 7.5, 37 °C; kcat 1219 s^-1
Lactococcus lactis subsp. lactis bv. Diacetylactis: Aminopeptidases (EC 3.4.11), pepT (Q76HM5). Source: Characterization and kinetic analysis of enzyme-substrate recognition by three recombinant lactococcal tripeptidases (PMID 15752689).
  H2O + Gly-Ala-Tyr => Glycine + Ala-Tyr; rate law Michaelis-Menten; recombinant; pH 7.5, 37 °C; kcat 806 s^-1